Ortholog: type III secretion translocon protein HrpF
KEGG ortholog K18376
Symbol: hrpF

## Modules
  Xanthomonas spp. pathogenicity signature, T3SS and effectors (M00660)

## Functional classification
  KEGG Orthology (KO) > Brite Hierarchies > Protein families: signaling and cellular processes > Secretion system
  Secretion system > Type III secretion system > Type III secretion related proteins

## Cross-references
  TC: 1.C.65.1

## References
  Sugio A et al. Characterization of the hrpF pathogenicity peninsula of Xanthomonas oryzae pv. oryzae. Mol Plant Microbe Interact 18:546-54 (2005) doi:10.1094/MPMI-18-0546
